A KEGG ortholog group

Pathways
  Peroxisome (map04146)
  Peroxisome - yeast (map04149)

Diseases
  Peroxisome biogenesis disorder (H00205)
  Zellweger syndrome (H01342)

Functional classification
  KEGG Orthology (KO) > Brite Hierarchies > Protein families: genetic information processing > Membrane trafficking
  Membrane trafficking > Autophagy > Pexophagy > Selective cargos

Name of this ortholog: peroxin-14
KEGG ortholog K13343
Symbol: PEX14

Genes in model organisms
  Homo sapiens (human): PEX14
  Mus musculus (house mouse): Pex14
  Drosophila melanogaster (fruit fly): Pex14
  Caenorhabditis elegans (nematode): prx-14
  Saccharomyces cerevisiae (budding yeast): PEX14
  Arabidopsis thaliana (thale cress): PEX14
  Rattus norvegicus (rat): Pex14
  Danio rerio (zebrafish): pex14
  Oryza sativa japonica (Japanese rice): 4337525, 9268894

Cross-references
  TC: 3.A.20.1

References
  Azevedo JE and Schliebs W. Pex14p, more than just a docking protein. Biochim Biophys Acta 1763:1574-84 (2006) doi:10.1016/j.bbamcr.2006.09.002
  Hayashi M et al. AtPex14p maintains peroxisomal functions by determining protein targeting to three kinds of plant peroxisomes. EMBO J 19:5701-10 (2000) doi:10.1093/emboj/19.21.5701
